Curated chemical-gene interactions, Comparative Toxicogenomics Database
Organism: Cricetulus griseus

Interactions in context:
- the compound inhibits the reaction [1H-(1,2,4)oxadiazolo(4,3-a)quinoxalin-1-one results in increased degradation of GUCY1B1 protein] (PMID 19466990)

Compound: zinc protoporphyrin (MeSH C017803)
